MNXR193826: reaction in the MetaNetX namespace

Reaction: an arsenite-[arsenite methyltransferase] + 3 glutathione = an [arsenite methyltransferase] + arsenic triglutathione
Mass and charge balanced.
Compounds:
- an arsenite-[arsenite methyltransferase] (MNXM1134001; metacycM:Arsenite-Arsenite-Methyltranferase), C9H12AsN3O6S3*6, charge 0, SMILES [*]N[C@@H](CS[As](SC[C@H](N[*])C(=O)O[*])SC[C@H](N[*])C(=O)O[*])C(=O)O[*]
- glutathione (MNXM490899; chebi:57925), C10H16N3O6S, charge -1, SMILES [NH3+][C@@H](CCC(=O)N[C@@H](CS)C(=O)NCC(=O)[O-])C(=O)[O-]
- an [arsenite methyltransferase] (MNXM1134002; metacycM:Arsenite-methyltransferases), C9H15N3O6S3*6, charge 0, SMILES [*]N[C@@H](CS)C(=O)O[*].[*]N[C@@H](CS)C(=O)O[*].[*]N[C@@H](CS)C(=O)O[*]
- arsenic triglutathione (MNXM819597; chebi:183640), C30H45AsN9O18S3, charge -3, SMILES [NH3+][C@@H](CCC(=O)N[C@@H](CS[As](SC[C@H](NC(=O)CC[C@H]([NH3+])C(=O)[O-])C(=O)NCC(=O)[O-])SC[C@H](NC(=O)CC[C@H]([NH3+])C(=O)[O-])C(=O)NCC(=O)[O-])C(=O)NCC(=O)[O-])C(=O)[O-]

The same reaction in each source database:
- MetaCyc RXN-22332: arsenic triglutathione + an [arsenite methyltransferase] => an arsenite-[arsenite methyltransferase] + 3 glutathione
